1-Naphthylisothiocyanate (part 2 of 2)
Rattus norvegicus, Comparative Toxicogenomics Database, MeSH D015058

- [2-amino-1-methyl-6-phenylimidazo(4,5-b)pyridine co-treated with 1-Naphthylisothiocyanate] results in decreased expression of CYP1A2 protein (PMID 15598703)
- ginsenoside Rg1 inhibits the reaction [1-Naphthylisothiocyanate results in increased expression of CYP2B10 mRNA] (PMID 32198087)
- ginsenoside Rg1 inhibits the reaction [1-Naphthylisothiocyanate results in increased expression of CYP2B10 protein] (PMID 32198087)
- Ursodeoxycholic Acid inhibits the reaction [1-Naphthylisothiocyanate results in increased expression of CYP2B10 mRNA] (PMID 32198087)
- Ursodeoxycholic Acid inhibits the reaction [1-Naphthylisothiocyanate results in increased expression of CYP2B10 protein] (PMID 32198087)
- ginsenoside Rg1 inhibits the reaction [1-Naphthylisothiocyanate results in increased expression of CYP3A4 mRNA] (PMID 32198087)
- ginsenoside Rg1 inhibits the reaction [1-Naphthylisothiocyanate results in increased expression of CYP3A4 protein] (PMID 32198087)
- Ursodeoxycholic Acid inhibits the reaction [1-Naphthylisothiocyanate results in increased expression of CYP3A4 mRNA] (PMID 32198087)
- Ursodeoxycholic Acid inhibits the reaction [1-Naphthylisothiocyanate results in increased expression of CYP3A4 protein] (PMID 32198087)
- Resveratrol inhibits the reaction [1-Naphthylisothiocyanate results in decreased expression of CYP7A1 mRNA] (PMID 25418378)
- Resveratrol inhibits the reaction [1-Naphthylisothiocyanate results in decreased expression of CYP7A1 protein] (PMID 25418378)
- Dexamethasone promotes the reaction [1-Naphthylisothiocyanate results in increased expression of EGR1 mRNA] (PMID 18590720)
- Emodin inhibits the reaction [1-Naphthylisothiocyanate results in increased expression of EGR1 mRNA] (PMID 18590720)
- Ursodeoxycholic Acid inhibits the reaction [1-Naphthylisothiocyanate results in increased expression of EGR1 mRNA] (PMID 18590720)
- dioscin inhibits the reaction [1-Naphthylisothiocyanate results in increased expression of GPT protein] (PMID 27317372)
- Taurocholic Acid promotes the reaction [1-Naphthylisothiocyanate results in increased activity of GPT protein] (PMID 39030796)
- Dexamethasone promotes the reaction [1-Naphthylisothiocyanate results in increased expression of ICAM1 protein] (PMID 18590720)
- Emodin inhibits the reaction [1-Naphthylisothiocyanate results in increased expression of ICAM1 protein] (PMID 18590720)
- ginsenoside Rg1 inhibits the reaction [1-Naphthylisothiocyanate results in increased expression of IFNG protein] (PMID 32198087)
- Ursodeoxycholic Acid inhibits the reaction [1-Naphthylisothiocyanate results in increased expression of IFNG protein] (PMID 32198087)
- ginsenoside Rg1 inhibits the reaction [1-Naphthylisothiocyanate results in increased expression of IL1B protein] (PMID 32198087)
- Taurocholic Acid promotes the reaction [1-Naphthylisothiocyanate results in increased expression of IL1B mRNA] (PMID 39030796)
- Ursodeoxycholic Acid inhibits the reaction [1-Naphthylisothiocyanate results in increased expression of IL1B protein] (PMID 32198087)
- Dexamethasone inhibits the reaction [1-Naphthylisothiocyanate results in increased expression of IL6 protein] (PMID 18590720)
- Emodin inhibits the reaction [1-Naphthylisothiocyanate results in increased expression of IL6 protein] (PMID 18590720)
- Resveratrol inhibits the reaction [1-Naphthylisothiocyanate results in increased expression of IL6 protein] (PMID 25418378)
- [Taurocholic Acid co-treated with 1-Naphthylisothiocyanate] results in increased expression of IL6 protein (PMID 39030796)
- Ursodeoxycholic Acid inhibits the reaction [1-Naphthylisothiocyanate results in increased expression of IL6 protein] (PMID 18590720)
- U 0126 inhibits the reaction [1-Naphthylisothiocyanate results in increased phosphorylation of MAPK1 protein] (PMID 27702592)
- U 0126 inhibits the reaction [1-Naphthylisothiocyanate results in increased phosphorylation of MAPK3 protein] (PMID 27702592)
- Dexamethasone affects the reaction [1-Naphthylisothiocyanate results in increased activity of MPO protein] (PMID 18590720)
- Emodin inhibits the reaction [1-Naphthylisothiocyanate results in increased activity of MPO protein] (PMID 18590720)
- Resveratrol inhibits the reaction [1-Naphthylisothiocyanate results in increased expression of MPO protein] (PMID 25418378)
- Emodin inhibits the reaction [1-Naphthylisothiocyanate results in decreased expression of NOS2 protein] (PMID 18590720)
- Ursodeoxycholic Acid inhibits the reaction [1-Naphthylisothiocyanate results in decreased expression of NOS2 protein] (PMID 18590720)
- dioscin promotes the reaction [1-Naphthylisothiocyanate results in increased expression of NR0B2 mRNA] (PMID 27317372)
- dorsomorphin inhibits the reaction [1-Naphthylisothiocyanate results in decreased expression of NR1H4 mRNA] (PMID 27702592)
- dorsomorphin inhibits the reaction [1-Naphthylisothiocyanate results in decreased expression of NR1H4 protein] (PMID 27702592)
- ginsenoside Rg1 inhibits the reaction [1-Naphthylisothiocyanate results in decreased expression of NR1H4 mRNA] (PMID 32198087)
- ginsenoside Rg1 inhibits the reaction [1-Naphthylisothiocyanate results in decreased expression of NR1H4 protein] (PMID 32198087)
- Resveratrol inhibits the reaction [1-Naphthylisothiocyanate results in decreased expression of NR1H4 mRNA] (PMID 25418378)
- Resveratrol inhibits the reaction [1-Naphthylisothiocyanate results in decreased expression of NR1H4 protein] (PMID 25418378)
- U 0126 inhibits the reaction [1-Naphthylisothiocyanate results in decreased expression of NR1H4 mRNA] (PMID 27702592)
- U 0126 inhibits the reaction [1-Naphthylisothiocyanate results in decreased expression of NR1H4 protein] (PMID 27702592)
- Ursodeoxycholic Acid inhibits the reaction [1-Naphthylisothiocyanate results in decreased expression of NR1H4 mRNA] (PMID 32198087)
- Ursodeoxycholic Acid inhibits the reaction [1-Naphthylisothiocyanate results in decreased expression of NR1H4 protein] (PMID 32198087)
- Dexamethasone promotes the reaction [1-Naphthylisothiocyanate results in increased localization of RELA protein] (PMID 18590720)
- Emodin inhibits the reaction [1-Naphthylisothiocyanate results in increased localization of RELA protein] (PMID 18590720)
- dioscin inhibits the reaction [1-Naphthylisothiocyanate results in decreased expression of SLC10A1 mRNA] (PMID 27317372)
- ginsenoside Rg1 inhibits the reaction [1-Naphthylisothiocyanate results in decreased expression of SLC10A1 mRNA] (PMID 32198087)
- ginsenoside Rg1 inhibits the reaction [1-Naphthylisothiocyanate results in decreased expression of SLC10A1 protein] (PMID 32198087)
- Ursodeoxycholic Acid inhibits the reaction [1-Naphthylisothiocyanate results in decreased expression of SLC10A1 mRNA] (PMID 32198087)
- Ursodeoxycholic Acid inhibits the reaction [1-Naphthylisothiocyanate results in decreased expression of SLC10A1 protein] (PMID 32198087)
- dioscin inhibits the reaction [1-Naphthylisothiocyanate results in decreased expression of SLCO1A1 mRNA] (PMID 27317372)
- dioscin inhibits the reaction [1-Naphthylisothiocyanate results in decreased expression of SLCO1A1 protein] (PMID 27317372)
- dorsomorphin inhibits the reaction [1-Naphthylisothiocyanate results in decreased expression of SLCO1A2 mRNA] (PMID 27702592)
- dioscin inhibits the reaction [1-Naphthylisothiocyanate results in decreased expression of SLCO1B2 mRNA] (PMID 27317372)
- dioscin inhibits the reaction [1-Naphthylisothiocyanate results in decreased expression of SLCO1B2 protein] (PMID 27317372)
- U 0126 inhibits the reaction [1-Naphthylisothiocyanate results in increased phosphorylation of STK11 protein] (PMID 27702592)
- ginsenoside Rg1 inhibits the reaction [1-Naphthylisothiocyanate results in decreased expression of SULT2A1 mRNA] (PMID 32198087)
- ginsenoside Rg1 inhibits the reaction [1-Naphthylisothiocyanate results in decreased expression of SULT2A1 protein] (PMID 32198087)
- Ursodeoxycholic Acid inhibits the reaction [1-Naphthylisothiocyanate results in increased expression of SULT2A1 mRNA] (PMID 32198087)
- Ursodeoxycholic Acid inhibits the reaction [1-Naphthylisothiocyanate results in increased expression of SULT2A1 protein] (PMID 32198087)
- Dexamethasone inhibits the reaction [1-Naphthylisothiocyanate results in increased expression of TNF protein] (PMID 18590720)
- Emodin inhibits the reaction [1-Naphthylisothiocyanate results in increased expression of TNF protein] (PMID 18590720)
- ginsenoside Rg1 inhibits the reaction [1-Naphthylisothiocyanate results in increased expression of TNF protein] (PMID 32198087)
- Resveratrol inhibits the reaction [1-Naphthylisothiocyanate results in increased expression of TNF protein] (PMID 25418378)
- Taurocholic Acid promotes the reaction [1-Naphthylisothiocyanate results in increased expression of TNF mRNA] (PMID 39030796)
- Taurocholic Acid promotes the reaction [1-Naphthylisothiocyanate results in increased expression of TNF protein] (PMID 39030796)
- Ursodeoxycholic Acid affects the reaction [1-Naphthylisothiocyanate results in increased expression of TNF protein] (PMID 18590720)
- Ursodeoxycholic Acid inhibits the reaction [1-Naphthylisothiocyanate results in increased expression of TNF protein] (PMID 32198087)
- ginsenoside Rg1 inhibits the reaction [1-Naphthylisothiocyanate results in decreased expression of UGT1A1 mRNA] (PMID 32198087)
- ginsenoside Rg1 inhibits the reaction [1-Naphthylisothiocyanate results in decreased expression of UGT1A1 protein] (PMID 32198087)
- Ursodeoxycholic Acid inhibits the reaction [1-Naphthylisothiocyanate results in decreased expression of UGT1A1 mRNA] (PMID 32198087)
- Ursodeoxycholic Acid inhibits the reaction [1-Naphthylisothiocyanate results in decreased expression of UGT1A1 protein] (PMID 32198087)

Effects on cell and tissue processes:
- 1-Naphthylisothiocyanate results in decreased bicarbonate transport, in Bile (PMID 25418378)
- Resveratrol inhibits the reaction [1-Naphthylisothiocyanate results in decreased bicarbonate transport], in Bile (PMID 25418378)
- Ursodeoxycholic Acid inhibits the reaction [1-Naphthylisothiocyanate results in decreased bicarbonate transport], in Bile (PMID 25418378)
- 1-Naphthylisothiocyanate results in decreased bile acid secretion, in Bile (PMID 25418378)
- 1-Naphthylisothiocyanate results in decreased bile acid secretion, in Serum (PMID 25418378)
- 1-Naphthylisothiocyanate results in increased bile acid secretion, in Serum (PMID 27702592)
- dorsomorphin inhibits the reaction [1-Naphthylisothiocyanate results in increased bile acid secretion], in Serum (PMID 27702592)
- Resveratrol inhibits the reaction [1-Naphthylisothiocyanate results in decreased bile acid secretion], in Bile (PMID 25418378)
- Resveratrol inhibits the reaction [1-Naphthylisothiocyanate results in decreased bile acid secretion], in Serum (PMID 25418378)
- Ursodeoxycholic Acid inhibits the reaction [1-Naphthylisothiocyanate results in decreased bile acid secretion], in Bile (PMID 25418378)
- 1-Naphthylisothiocyanate results in decreased bilirubin transport, in Bile (PMID 25418378)
- 1-Naphthylisothiocyanate results in decreased bilirubin transport, in Serum (PMID 25418378)
- 1-Naphthylisothiocyanate results in increased bilirubin transport, in Serum (PMID 32198087)
- ginsenoside Rg1 inhibits the reaction [1-Naphthylisothiocyanate results in increased bilirubin transport], in Serum (PMID 32198087)
- Resveratrol inhibits the reaction [1-Naphthylisothiocyanate results in decreased bilirubin transport], in Bile (PMID 25418378)
- Resveratrol inhibits the reaction [1-Naphthylisothiocyanate results in decreased bilirubin transport], in Serum (PMID 25418378)
- Ursodeoxycholic Acid inhibits the reaction [1-Naphthylisothiocyanate results in decreased bilirubin transport], in Bile (PMID 25418378)
- Ursodeoxycholic Acid inhibits the reaction [1-Naphthylisothiocyanate results in increased bilirubin transport], in Serum (PMID 32198087)
- 1-Naphthylisothiocyanate results in decreased body fluid secretion, in Bile Ducts, Intrahepatic (PMID 32198087)
- ginsenoside Rg1 inhibits the reaction [1-Naphthylisothiocyanate results in decreased body fluid secretion], in Bile Ducts, Intrahepatic (PMID 32198087)
- Ursodeoxycholic Acid inhibits the reaction [1-Naphthylisothiocyanate results in decreased body fluid secretion], in Bile Ducts, Intrahepatic (PMID 32198087)
- 1-Naphthylisothiocyanate results in decreased canalicular bile acid transport, in Hepatocytes, Cells, Cultured (PMID 27702592)
- 1-Naphthylisothiocyanate results in decreased canalicular bile acid transport, in Liver (PMID 27702592)
- [1-Naphthylisothiocyanate results in decreased canalicular bile acid transport] which results in increased abundance of Bile Acids and Salts, in Hepatocytes, Cells, Cultured (PMID 27702592)
- [1-Naphthylisothiocyanate results in decreased canalicular bile acid transport] which results in increased abundance of Bile Acids and Salts, in Liver (PMID 27702592)
- dorsomorphin inhibits the reaction [1-Naphthylisothiocyanate results in decreased canalicular bile acid transport], in Liver (PMID 27702592)
- dorsomorphin inhibits the reaction [[1-Naphthylisothiocyanate results in decreased canalicular bile acid transport] which results in increased abundance of Bile Acids and Salts], in Liver (PMID 27702592)
- 1-Naphthylisothiocyanate results in increased cell population proliferation, in Bile Ducts (PMID 26011634)
- 1-Naphthylisothiocyanate results in decreased glutathione transport, in Bile (PMID 25418378)
- Resveratrol inhibits the reaction [1-Naphthylisothiocyanate results in decreased glutathione transport], in Bile (PMID 25418378)
- Ursodeoxycholic Acid inhibits the reaction [1-Naphthylisothiocyanate results in decreased glutathione transport], in Bile (PMID 25418378)
- 1-Naphthylisothiocyanate affects inflammatory response, in Liver (PMID 22363424)
- 1-Naphthylisothiocyanate results in increased lipid oxidation, in Serum (PMID 32198087)
- [1-Naphthylisothiocyanate results in increased lipid oxidation] which results in increased abundance of Malondialdehyde, in Serum (PMID 32198087)
- ginsenoside Rg1 inhibits the reaction [1-Naphthylisothiocyanate results in increased lipid oxidation], in Serum (PMID 32198087)
- ginsenoside Rg1 inhibits the reaction [[1-Naphthylisothiocyanate results in increased lipid oxidation] which results in increased abundance of Malondialdehyde], in Serum (PMID 32198087)
- Ursodeoxycholic Acid inhibits the reaction [1-Naphthylisothiocyanate results in increased lipid oxidation], in Serum (PMID 32198087)
- Ursodeoxycholic Acid inhibits the reaction [[1-Naphthylisothiocyanate results in increased lipid oxidation] which results in increased abundance of Malondialdehyde], in Serum (PMID 32198087)
- 1-Naphthylisothiocyanate results in decreased mitochondrion morphogenesis, in Mitochondria, Liver (PMID 25418378)
- 1-Naphthylisothiocyanate results in increased necrotic cell death, in Bile Ducts (PMID 26011634)
- 1-Naphthylisothiocyanate results in increased negative regulation of glutathione peroxidase activity, in Liver (PMID 32198087)
- ginsenoside Rg1 inhibits the reaction [1-Naphthylisothiocyanate results in increased negative regulation of glutathione peroxidase activity], in Liver (PMID 32198087)
- Ursodeoxycholic Acid inhibits the reaction [1-Naphthylisothiocyanate results in increased negative regulation of glutathione peroxidase activity], in Liver (PMID 32198087)
- 1-Naphthylisothiocyanate results in increased negative regulation of superoxide dismutase activity, in Liver (PMID 32198087)
- ginsenoside Rg1 inhibits the reaction [1-Naphthylisothiocyanate results in increased negative regulation of superoxide dismutase activity], in Liver (PMID 32198087)
- Ursodeoxycholic Acid inhibits the reaction [1-Naphthylisothiocyanate results in increased negative regulation of superoxide dismutase activity], in Liver (PMID 32198087)
- 1-Naphthylisothiocyanate results in increased positive regulation of bile acid secretion, in Serum (PMID 32198087)
- ginsenoside Rg1 inhibits the reaction [1-Naphthylisothiocyanate results in increased positive regulation of bile acid secretion], in Serum (PMID 32198087)
- Ursodeoxycholic Acid inhibits the reaction [1-Naphthylisothiocyanate results in increased positive regulation of bile acid secretion], in Serum (PMID 32198087)
- 1-Naphthylisothiocyanate affects positive regulation of cell population proliferation, in Liver (PMID 23411599)
- 1-Naphthylisothiocyanate results in increased positive regulation of ERK1 and ERK2 cascade, in Hepatocytes, Cells, Cultured (PMID 27702592)
- U 0126 inhibits the reaction [1-Naphthylisothiocyanate results in increased positive regulation of ERK1 and ERK2 cascade], in Hepatocytes, Cells, Cultured (PMID 27702592)
- Taurocholic Acid promotes the reaction [1-Naphthylisothiocyanate results in increased positive regulation of inflammatory response], in Liver (PMID 39030796)
- 1-Naphthylisothiocyanate results in increased positive regulation of monocyte extravasation, in Liver (PMID 25418378)
- Resveratrol inhibits the reaction [1-Naphthylisothiocyanate results in increased positive regulation of monocyte extravasation], in Liver (PMID 25418378)
- Ursodeoxycholic Acid inhibits the reaction [1-Naphthylisothiocyanate results in increased positive regulation of monocyte extravasation], in Liver (PMID 25418378)
- 1-Naphthylisothiocyanate affects positive regulation of necrotic cell death, in Liver (PMID 22363424, 23411599)
- 1-Naphthylisothiocyanate results in increased positive regulation of necrotic cell death, in Liver (PMID 39030796)
- 1-Naphthylisothiocyanate results in increased positive regulation of neutrophil extravasation, in Liver (PMID 25418378)
- Resveratrol inhibits the reaction [1-Naphthylisothiocyanate results in increased positive regulation of neutrophil extravasation], in Liver (PMID 25418378)
- Ursodeoxycholic Acid inhibits the reaction [1-Naphthylisothiocyanate results in increased positive regulation of neutrophil extravasation], in Liver (PMID 25418378)
- 1-Naphthylisothiocyanate results in decreased positive regulation of phospholipid efflux, in Bile (PMID 25418378)
- Resveratrol inhibits the reaction [1-Naphthylisothiocyanate results in decreased positive regulation of phospholipid efflux], in Bile (PMID 25418378)
- Ursodeoxycholic Acid inhibits the reaction [1-Naphthylisothiocyanate results in decreased positive regulation of phospholipid efflux], in Bile (PMID 25418378)
- 1-Naphthylisothiocyanate results in increased positive regulation of protein serine/threonine kinase activity, in Hepatocytes, Cells, Cultured (PMID 27702592)
- 1-Naphthylisothiocyanate results in increased positive regulation of protein serine/threonine kinase activity, in Liver (PMID 27702592)
- dorsomorphin inhibits the reaction [1-Naphthylisothiocyanate results in increased positive regulation of protein serine/threonine kinase activity], in Hepatocytes, Cells, Cultured (PMID 27702592)
- dorsomorphin inhibits the reaction [1-Naphthylisothiocyanate results in increased positive regulation of protein serine/threonine kinase activity], in Liver (PMID 27702592)
- U 0126 inhibits the reaction [1-Naphthylisothiocyanate results in increased positive regulation of protein serine/threonine kinase activity], in Hepatocytes, Cells, Cultured (PMID 27702592)
- 1-Naphthylisothiocyanate affects regulation of bile acid metabolic process, in Liver, Blood, Plasma (PMID 39030796)
- Taurocholic Acid promotes the reaction [1-Naphthylisothiocyanate affects regulation of bile acid metabolic process], in Liver, Blood, Plasma (PMID 39030796)
